Reaction: Thymidine + dTTP <-> dTMP + TDP (SABIO-RK)
MetaNetX Reaction: MNXR134157

Epstein-Barr virus: thymidine kinase (EC 2.7.1.21).
  Thymidine + dTTP => dTMP + TDP; rate law Michaelis-Menten; recombinant; pH 7.5, 37 °C; kcat 0.01047 ± 0.00214 s^-1, concentration(dTTP) 1e-06 to 0.0005 M, kcat/Km(dTTP) 145.6 M^-1 s^-1, Km(dTTP) 7.19e-05 ± 9.4e-06 M, concentration(Thymidine) 2.35e-06 M